Ortholog: neurogenin 1
KEGG ortholog K09081
Symbol: NEUROG1

## Pathways
Signaling pathways regulating pluripotency of stem cells (map04550)

## Diseases
Congenital cranial dysinnervation disorder with absent corneal reflex and developmental delay (H02693)

## Functional classification
KEGG Orthology (KO) > Brite Hierarchies > Protein families: genetic information processing > Transcription factors
Transcription factors > Eukaryotic type > Basic helix-loop-helix (bHLH) > Tal/Twist/Atonal/Hen, Atonal

## Genes in model organisms
Homo sapiens (human): NEUROG1
Mus musculus (house mouse): Neurog1
Rattus norvegicus (rat): Neurog1
Danio rerio (zebrafish): neurog1

## References
Furlong RF and Graham A. Vertebrate neurogenin evolution: long-term maintenance of redundant duplicates. Dev Genes Evol 215:639-44 (2005) doi:10.1007/s00427-005-0023-x
